Automatic matches of the figure's words to Homo sapiens gene names (unchecked): ALDH18A1, OAT, ORC1, ASL, OTC, ARG1

Caption: Biochemical pathway.
Paper: Hereditary Spastic Paraplegia Is a Common Phenotypic Finding in ARG1 Deficiency, P5CS Deficiency and HHH Syndrome: Three Inborn Errors of Metabolism Caused by Alteration of an Interconnected Pathway of Glutamate and Urea Cycle Metabolism. Emanuele Panza, et al. Front Neurol. 2019;10:131. PMC6395431, F1
Pathway figure: Biochemical pathway
